Glycolytic pathway in cardiomyocytes
How Hypertension Affects Heart Metabolism. Agnieszka Polak-Iwaniuk, et al. Front Physiol. 2019;10:435. PMC6476990, F2

Glycolytic pathway in cardiomyocytes. Glucose after entering the cells via facilitated diffusion [glucose transporter 4 (GLUT4)] can undergo different intramyocardial metabolic pathways and become available for energy production or stored as a glycogen.

Automatic matches of the figure's words to Homo sapiens gene names (unchecked): SLC2A1, SLC2A4
